2-(9Z,12Z-octadecadienoyl)-sn-glycero-3-phosphocholine (cpd40680) in ModelSEED biochemistry

formula C26H50NO7P, charge 0; SMILES CCCCC/C=C\C/C=C\CCCCCCCC(=O)O[C@H](CO)COP(=O)([O-])OCC[N+](C)(C)C; InChIKey LSUXCWJOIAWGOU-FTJOPAKQSA-N

Synonyms: (2R)-3-hydroxy-2-[(9Z,12Z)-octadeca-9,12-dienoyloxy]propyl 2-(trimethylazaniumyl)ethyl phosphate; 2-linoleoyllysophosphatidylcholine; LPC[0:0/18:2(omega-6)]

ChEBI 76084

Formed in:
- 1-16:0-2-18:2-phosphatidylcholine + N-(acetyl)-sphing-4-enine <=> 1-hexadecanoyl-N-(acetyl)-sphing-4-enine + 2-(9Z,12Z-octadecadienoyl)-sn-glycero-3-phosphocholine (rxn50883)
- H2O + 1-16:0-2-18:2-phosphatidylcholine => H+ + Palmitate + 2-(9Z,12Z-octadecadienoyl)-sn-glycero-3-phosphocholine (rxn51287)
- H2O + 1-tetradecanoyl-2-(9Z,12Z-octadecadienoyl)-sn-glycero-3-phosphocholine => H+ + Myristic acid + 2-(9Z,12Z-octadecadienoyl)-sn-glycero-3-phosphocholine (rxn53691)
- H2O + 1-18:0-2-18:2-phosphatidylcholine => H+ + ocdca + 2-(9Z,12Z-octadecadienoyl)-sn-glycero-3-phosphocholine (rxn54133)
- H2O + 1,2-(9Z,12Z-octadecadienoyl)-sn-glycero-3-phosphocholine => H+ + Linoleate + 2-(9Z,12Z-octadecadienoyl)-sn-glycero-3-phosphocholine (rxn54134)
- 1-18:0-2-18:2-phosphatidylcholine + N-(acetyl)-sphing-4-enine <=> 1-octadecanoyl-N-(acetyl)-sphing-4-enine + 2-(9Z,12Z-octadecadienoyl)-sn-glycero-3-phosphocholine (rxn54222)
- 1-Palmitoylglycerophosphocholine + 1-16:0-2-18:2-phosphatidylcholine <=> 1,2-dihexadecanoyl-sn-glycero-3-phosphocholine + 2-(9Z,12Z-octadecadienoyl)-sn-glycero-3-phosphocholine (rxn56639)